Pathway figure: Proposed mechanisms underlying the control of Mesp2 expression
Paper: Tbx6-mediated Notch signaling controls somite-specific Mesp2 expression. Yukuto Yasuhiko, et al. Proc Natl Acad Sci U S A. 2006 Mar 7;103(10):3651-3656. PMC1450137, F4
Text mining of the figure suggests these Homo sapiens genes: RBPJ, TBX6, MESP2, IH

Caption: Proposed mechanisms underlying the control of Mesp2 expression. Tbx6 and NICD (colored ovals) interact with the conserved upstream sites in the Mesp2 gene, sites A–D (represented by boxes). Tbx6 binds to site B (two molecules) and site D (single molecule). Site A and site C interact with RBPJκ to achieve a significant increase in Mesp2 expression levels in the presence of Notch signals (A). This activation fully depends on the binding of Tbx6 to site B or site D (B). Tbx6 may activate Mesp2 expression without site A and site C, presumably through an RBPJκ-independent Notch signaling pathway and via other signals (C). (D) Schematic representation of a proposed model that may explain developmentally regulated Mesp2 expression in the anterior PSM. (a) NICD is highly accumulated in the anterior PSM and less in the posterior (, ) to activate Mesp2 expression (red arrows). There may be a threshold level of NICD accumulation to initiate Mesp2 activation (broken line). (b) Tbx6 protein is distributed in the tailbud and PSM () and facilitates Mesp2 activation by NICD. (c) It is possible that the activation of Mesp2 expression in the tailbud and posterior PSM, if any, is repressed by other factor(s), such as Fgf8 (), via an unknown mechanism. (d) As a result, Mesp2 expression is restricted in the anterior PSM (red box).
